Target: NSMCE1
Organism: Homo sapiens
Identifier: Q8WV22
Protein name: Non-structural maintenance of chromosomes element 1 homolog

Regulation collected from pathway and interaction resources:
- NSMCE3 (Non-structural maintenance of chromosomes element 3 homolog) activates NSMCE1 [BioGRID, HINT, IntAct, Lit-BM-17, SIGNOR; PMID 26910052, 18086888, 20864041, 21364888, 27427983, 29225034, 33961781, 32389690, 26186194]
- BIRC6+RPS27A complex activates NSMCE1 [SIGNOR; PMID 34199813]
- BIRC6+UBA52 complex activates NSMCE1 [SIGNOR; PMID 34199813]
- BIRC6+UBB complex activates NSMCE1 [SIGNOR; PMID 34199813]
- BIRC6+UBC complex activates NSMCE1 [SIGNOR; PMID 34199813]
- RPS27A+UBE2A complex activates NSMCE1 [SIGNOR; PMID 34199813]
- RPS27A+UBE2B complex activates NSMCE1 [SIGNOR; PMID 34199813]
- RPS27A+UBE2C complex activates NSMCE1 [SIGNOR; PMID 34199813]
- RPS27A+UBE2D1 complex activates NSMCE1 [SIGNOR; PMID 34199813]
- RPS27A+UBE2D2 complex activates NSMCE1 [SIGNOR; PMID 34199813]
- RPS27A+UBE2D3 complex activates NSMCE1 [SIGNOR; PMID 34199813]
- RPS27A+UBE2D4 complex activates NSMCE1 [SIGNOR; PMID 34199813]
- RPS27A+UBE2E1 complex activates NSMCE1 [SIGNOR; PMID 34199813]
- RPS27A+UBE2E2 complex activates NSMCE1 [SIGNOR; PMID 34199813]
- RPS27A+UBE2E3 complex activates NSMCE1 [SIGNOR; PMID 34199813]
- RPS27A+UBE2G1 complex activates NSMCE1 [SIGNOR; PMID 34199813]
- RPS27A+UBE2G2 complex activates NSMCE1 [SIGNOR; PMID 34199813]
- RPS27A+UBE2H complex activates NSMCE1 [SIGNOR; PMID 34199813]
- RPS27A+UBE2I complex activates NSMCE1 [SIGNOR; PMID 34199813]
- RPS27A+UBE2J1 complex activates NSMCE1 [SIGNOR; PMID 34199813]
- RPS27A+UBE2J2 complex activates NSMCE1 [SIGNOR; PMID 34199813]
- RPS27A+UBE2K complex activates NSMCE1 [SIGNOR; PMID 34199813]
- RPS27A+UBE2L3 complex activates NSMCE1 [SIGNOR; PMID 34199813]
- RPS27A+UBE2L5 complex activates NSMCE1 [SIGNOR; PMID 34199813]
- RPS27A+UBE2L6 complex activates NSMCE1 [SIGNOR; PMID 34199813]
- RPS27A+UBE2M complex activates NSMCE1 [SIGNOR; PMID 34199813]
- RPS27A+UBE2N complex activates NSMCE1 [SIGNOR; PMID 34199813]
- RPS27A+UBE2NL complex activates NSMCE1 [SIGNOR; PMID 34199813]
- RPS27A+UBE2Q1 complex activates NSMCE1 [SIGNOR; PMID 34199813]
- RPS27A+UBE2Q2 complex activates NSMCE1 [SIGNOR; PMID 34199813]
- RPS27A+UBE2R2 complex activates NSMCE1 [SIGNOR; PMID 34199813]
- RPS27A+UBE2S complex activates NSMCE1 [SIGNOR; PMID 34199813]
- RPS27A+UBE2T complex activates NSMCE1 [SIGNOR; PMID 34199813]
- RPS27A+UBE2U complex activates NSMCE1 [SIGNOR; PMID 34199813]
- RPS27A+UBE2V1 complex activates NSMCE1 [SIGNOR; PMID 34199813]
- RPS27A+UBE2V2 complex activates NSMCE1 [SIGNOR; PMID 34199813]
- RPS27A+UBE2W complex activates NSMCE1 [SIGNOR; PMID 34199813]
- RPS27A+UBE2Z complex activates NSMCE1 [SIGNOR; PMID 34199813]
- UBA52+UBE2A complex activates NSMCE1 [SIGNOR; PMID 34199813]
- UBA52+UBE2B complex activates NSMCE1 [SIGNOR; PMID 34199813]
- UBA52+UBE2C complex activates NSMCE1 [SIGNOR; PMID 34199813]
- UBA52+UBE2D1 complex activates NSMCE1 [SIGNOR; PMID 34199813]
- UBA52+UBE2D2 complex activates NSMCE1 [SIGNOR; PMID 34199813]
- UBA52+UBE2D3 complex activates NSMCE1 [SIGNOR; PMID 34199813]
- UBA52+UBE2D4 complex activates NSMCE1 [SIGNOR; PMID 34199813]
- UBA52+UBE2E1 complex activates NSMCE1 [SIGNOR; PMID 34199813]
- UBA52+UBE2E2 complex activates NSMCE1 [SIGNOR; PMID 34199813]
- UBA52+UBE2E3 complex activates NSMCE1 [SIGNOR; PMID 34199813]
- UBA52+UBE2G1 complex activates NSMCE1 [SIGNOR; PMID 34199813]
- UBA52+UBE2G2 complex activates NSMCE1 [SIGNOR; PMID 34199813]
- UBA52+UBE2H complex activates NSMCE1 [SIGNOR; PMID 34199813]
- UBA52+UBE2I complex activates NSMCE1 [SIGNOR; PMID 34199813]
- UBA52+UBE2J1 complex activates NSMCE1 [SIGNOR; PMID 34199813]
- UBA52+UBE2J2 complex activates NSMCE1 [SIGNOR; PMID 34199813]
- UBA52+UBE2K complex activates NSMCE1 [SIGNOR; PMID 34199813]
- UBA52+UBE2L3 complex activates NSMCE1 [SIGNOR; PMID 34199813]
- UBA52+UBE2L5 complex activates NSMCE1 [SIGNOR; PMID 34199813]
- UBA52+UBE2L6 complex activates NSMCE1 [SIGNOR; PMID 34199813]
- UBA52+UBE2M complex activates NSMCE1 [SIGNOR; PMID 34199813]
- UBA52+UBE2N complex activates NSMCE1 [SIGNOR; PMID 34199813]
- UBA52+UBE2NL complex activates NSMCE1 [SIGNOR; PMID 34199813]
- UBA52+UBE2Q1 complex activates NSMCE1 [SIGNOR; PMID 34199813]
- UBA52+UBE2Q2 complex activates NSMCE1 [SIGNOR; PMID 34199813]
- UBA52+UBE2R2 complex activates NSMCE1 [SIGNOR; PMID 34199813]
- UBA52+UBE2S complex activates NSMCE1 [SIGNOR; PMID 34199813]
- UBA52+UBE2T complex activates NSMCE1 [SIGNOR; PMID 34199813]
- UBA52+UBE2U complex activates NSMCE1 [SIGNOR; PMID 34199813]
- UBA52+UBE2V1 complex activates NSMCE1 [SIGNOR; PMID 34199813]
- UBA52+UBE2V2 complex activates NSMCE1 [SIGNOR; PMID 34199813]
- UBA52+UBE2W complex activates NSMCE1 [SIGNOR; PMID 34199813]
- UBA52+UBE2Z complex activates NSMCE1 [SIGNOR; PMID 34199813]
- UBB+UBE2A complex activates NSMCE1 [SIGNOR; PMID 34199813]
- UBB+UBE2B complex activates NSMCE1 [SIGNOR; PMID 34199813]
- UBB+UBE2C complex activates NSMCE1 [SIGNOR; PMID 34199813]
- UBB+UBE2D1 complex activates NSMCE1 [SIGNOR; PMID 34199813]
- UBB+UBE2D2 complex activates NSMCE1 [SIGNOR; PMID 34199813]
- UBB+UBE2D3 complex activates NSMCE1 [SIGNOR; PMID 34199813]
- UBB+UBE2D4 complex activates NSMCE1 [SIGNOR; PMID 34199813]
- UBB+UBE2E1 complex activates NSMCE1 [SIGNOR; PMID 34199813]
- UBB+UBE2E2 complex activates NSMCE1 [SIGNOR; PMID 34199813]
- UBB+UBE2E3 complex activates NSMCE1 [SIGNOR; PMID 34199813]
- UBB+UBE2G1 complex activates NSMCE1 [SIGNOR; PMID 34199813]
- UBB+UBE2G2 complex activates NSMCE1 [SIGNOR; PMID 34199813]
- UBB+UBE2H complex activates NSMCE1 [SIGNOR; PMID 34199813]
- UBB+UBE2I complex activates NSMCE1 [SIGNOR; PMID 34199813]
- UBB+UBE2J1 complex activates NSMCE1 [SIGNOR; PMID 34199813]
- UBB+UBE2J2 complex activates NSMCE1 [SIGNOR; PMID 34199813]
- UBB+UBE2K complex activates NSMCE1 [SIGNOR; PMID 34199813]
- UBB+UBE2L3 complex activates NSMCE1 [SIGNOR; PMID 34199813]
- UBB+UBE2L5 complex activates NSMCE1 [SIGNOR; PMID 34199813]
- UBB+UBE2L6 complex activates NSMCE1 [SIGNOR; PMID 34199813]
- UBB+UBE2M complex activates NSMCE1 [SIGNOR; PMID 34199813]
- UBB+UBE2N complex activates NSMCE1 [SIGNOR; PMID 34199813]
- UBB+UBE2NL complex activates NSMCE1 [SIGNOR; PMID 34199813]
- UBB+UBE2Q1 complex activates NSMCE1 [SIGNOR; PMID 34199813]
- UBB+UBE2Q2 complex activates NSMCE1 [SIGNOR; PMID 34199813]
- UBB+UBE2R2 complex activates NSMCE1 [SIGNOR; PMID 34199813]
- UBB+UBE2S complex activates NSMCE1 [SIGNOR; PMID 34199813]
- UBB+UBE2T complex activates NSMCE1 [SIGNOR; PMID 34199813]
- UBB+UBE2U complex activates NSMCE1 [SIGNOR; PMID 34199813]
- UBB+UBE2V1 complex activates NSMCE1 [SIGNOR; PMID 34199813]
- UBB+UBE2V2 complex activates NSMCE1 [SIGNOR; PMID 34199813]
- UBB+UBE2W complex activates NSMCE1 [SIGNOR; PMID 34199813]
- UBB+UBE2Z complex activates NSMCE1 [SIGNOR; PMID 34199813]
- UBC+UBE2A complex activates NSMCE1 [SIGNOR; PMID 34199813]
- UBC+UBE2B complex activates NSMCE1 [SIGNOR; PMID 34199813]
- UBC+UBE2C complex activates NSMCE1 [SIGNOR; PMID 34199813]
- UBC+UBE2D1 complex activates NSMCE1 [SIGNOR; PMID 34199813]
- UBC+UBE2D2 complex activates NSMCE1 [SIGNOR; PMID 34199813]
- UBC+UBE2D3 complex activates NSMCE1 [SIGNOR; PMID 34199813]
- UBC+UBE2D4 complex activates NSMCE1 [SIGNOR; PMID 34199813]
- UBC+UBE2E1 complex activates NSMCE1 [SIGNOR; PMID 34199813]
- UBC+UBE2E2 complex activates NSMCE1 [SIGNOR; PMID 34199813]
- UBC+UBE2E3 complex activates NSMCE1 [SIGNOR; PMID 34199813]
- UBC+UBE2G1 complex activates NSMCE1 [SIGNOR; PMID 34199813]
- UBC+UBE2G2 complex activates NSMCE1 [SIGNOR; PMID 34199813]
- UBC+UBE2H complex activates NSMCE1 [SIGNOR; PMID 34199813]
- UBC+UBE2I complex activates NSMCE1 [SIGNOR; PMID 34199813]
- UBC+UBE2J1 complex activates NSMCE1 [SIGNOR; PMID 34199813]
- UBC+UBE2J2 complex activates NSMCE1 [SIGNOR; PMID 34199813]
- UBC+UBE2K complex activates NSMCE1 [SIGNOR; PMID 34199813]
- UBC+UBE2L3 complex activates NSMCE1 [SIGNOR; PMID 34199813]
- UBC+UBE2L5 complex activates NSMCE1 [SIGNOR; PMID 34199813]
- UBC+UBE2L6 complex activates NSMCE1 [SIGNOR; PMID 34199813]
- UBC+UBE2M complex activates NSMCE1 [SIGNOR; PMID 34199813]
- UBC+UBE2N complex activates NSMCE1 [SIGNOR; PMID 34199813]
- UBC+UBE2NL complex activates NSMCE1 [SIGNOR; PMID 34199813]
- UBC+UBE2Q1 complex activates NSMCE1 [SIGNOR; PMID 34199813]
- UBC+UBE2Q2 complex activates NSMCE1 [SIGNOR; PMID 34199813]
- UBC+UBE2R2 complex activates NSMCE1 [SIGNOR; PMID 34199813]
- UBC+UBE2S complex activates NSMCE1 [SIGNOR; PMID 34199813]
- UBC+UBE2T complex activates NSMCE1 [SIGNOR; PMID 34199813]
- UBC+UBE2U complex activates NSMCE1 [SIGNOR; PMID 34199813]
- UBC+UBE2V1 complex activates NSMCE1 [SIGNOR; PMID 34199813]
- UBC+UBE2V2 complex activates NSMCE1 [SIGNOR; PMID 34199813]
- UBC+UBE2W complex activates NSMCE1 [SIGNOR; PMID 34199813]
- UBC+UBE2Z complex activates NSMCE1 [SIGNOR; PMID 34199813]
- AR (Androgen receptor) regulates transcription of NSMCE1 [HTRIdb; PMID 20610535]
- FOXP3 (Forkhead box protein P3) regulates transcription of NSMCE1 [HTRIdb; PMID 20554955]
- NR1I2 (Nuclear receptor subfamily 1 group I member 2) induces transcription of NSMCE1 [HTRI, HTRIdb, DoRothEA confidence D; PMID 19129222]
- STAT6 (Signal transducer and activator of transcription 6) regulates transcription of NSMCE1 [PAZAR; PMID 21828071]
- Binding partners, no direction known: SMC6 [BioGRID, HINT, IntAct; PMID 14701739, 18086888, 26496610, 33961781]

Intercellular roles and location: intracellular